Organism: Homo sapiens

Ligands in cell-cell communication lists:
DDC (Aromatic-L-amino-acid decarboxylase): listed by OmniPath ligrecextra, Pavlicev 2017
DDC+SLC18A1: listed by CellChatDB v2, OmniPath ligrecextra; Dopamine signalling; non-protein signaling; PMID 33750903, 35679960, 15521361
DDC+SLC18A2: listed by CellChatDB v2, OmniPath ligrecextra; Dopamine signalling; non-protein signaling; PMID 33750903, 35679960, 15521361
DDC+SLC6A3: listed by CellChatDB v2, OmniPath ligrecextra; Dopamine signalling; non-protein signaling; PMID 33750903, 35679960, 15521361
Dopamine: listed by MEBOCOST, MetaLinksDB; metabolite receptor; metabolite activation; PMID 33017522, 30967134, 12047334, 24909515
Serotonin: listed by MEBOCOST, MetaLinksDB; metabolite receptor; metabolite activation
5-HT-DOPA (made or released through DDC): listed by CellChatDB v2; SerotoninDopamin signalling; non-protein signaling
ADCYAP1 (Pituitary adenylate cyclase-activating polypeptide): listed by NicheNet v1; predicted
ADM (Pro-adrenomedullin): listed by NicheNet v1; predicted
ADM2 (Protein ADM2): listed by NicheNet v1; predicted
AVP (Vasopressin-neurophysin 2-copeptin): listed by NicheNet v1; predicted
CALCA (Calcitonin gene-related peptide 1): listed by NicheNet v1; predicted
CALCB (Calcitonin gene-related peptide 2): listed by NicheNet v1; predicted
CGA (Glycoprotein hormones alpha chain): listed by NicheNet v1; predicted
CRH (Corticotropin-releasing hormone): listed by NicheNet v1; predicted
DA (made or released through TH+DDC+SLC18A1+SLC18A2): listed by NeuronChatDB; Neurotransmitter
Dopamine (made or released through DDC+SLC18A1): listed by CellPhoneDB v5; Signaling by Serotonin/Dopamine; ligand-receptor
Dopamine (made or released through DDC+SLC18A2): listed by CellPhoneDB v5; Signaling by Serotonin/Dopamine; ligand-receptor
Dopamine (made or released through DDC+SLC6A3): listed by CellPhoneDB v5; Signaling by Serotonin/Dopamine; ligand-receptor
Epinephrine: listed by MetaLinksDB; metabolite activation
FSHB (Follitropin subunit beta): listed by NicheNet v1; predicted
GCG (Pro-glucagon): listed by NicheNet v1; predicted
GHRH (Somatoliberin): listed by NicheNet v1; predicted
GIP (Gastric inhibitory polypeptide): listed by NicheNet v1; predicted
IAPP (Islet amyloid polypeptide): listed by NicheNet v1; predicted
INSL3 (Insulin-like 3): listed by NicheNet v1; predicted
LHB (Lutropin subunit beta): listed by NicheNet v1; predicted
POMC (Pro-opiomelanocortin): listed by NicheNet v1; predicted
PTH (Parathyroid hormone): listed by NicheNet v1; predicted
PTHLH (Parathyroid hormone-related protein): listed by NicheNet v1; predicted
RLN1 (Prorelaxin H1): listed by NicheNet v1; predicted
RLN2 (Prorelaxin H2): listed by NicheNet v1; predicted
RLN3 (Relaxin-3): listed by NicheNet v1; predicted
SCT (Secretin): listed by NicheNet v1; predicted
SerotoninDopamin (made or released through DDC): listed by CellPhoneDB v5; Signaling by Serotonin/Dopamine; ligand-receptor
TH (Tyrosine 3-monooxygenase): listed by HPMR (via LIANA)
TSHB (Thyrotropin subunit beta): listed by NicheNet v1; predicted
VIP (VIP peptides): listed by NicheNet v1; predicted

Receptor: DRD1
Protein name: Dopamine receptor D1